Lrrc8c: innate immunity interactions
Curated in InnateDB. Organism: Mus musculus.

- Stat4 interacts with Lrrc8c (transcriptional regulation; Lrrc8c dna). chromatin immunoprecipitation array, CD4-positive helper T cell, PMID 19710469